MNXR193723: reaction in the MetaNetX namespace

Reaction: PMF [side 1] + beta-D-ManNAc-(1->2)-alpha-L-Rha-(1->2)-alpha-L-Rha-(1->2)-alpha-D-Gal-(1->3)-alpha-D-GlcNAc-PP-Und [side 2] = PMF [side 2] + beta-D-ManNAc-(1->2)-alpha-L-Rha-(1->2)-alpha-L-Rha-(1->2)-alpha-D-Gal-(1->3)-alpha-D-GlcNAc-PP-Und [side 1]
Mass and charge balanced. Transport between compartments.
EC numbers: 7.5.99.a

The same reaction in each source database:
- MetaCyc RXN-22193: beta-D-ManNAc-(1->2)-alpha-L-Rha-(1->2)-alpha-L-Rha-(1->2)-alpha-D-Gal-(1->3)-alpha-D-GlcNAc-PP-Und [inside] + H+ [outside] => beta-D-ManNAc-(1->2)-alpha-L-Rha-(1->2)-alpha-L-Rha-(1->2)-alpha-D-Gal-(1->3)-alpha-D-GlcNAc-PP-Und [outside] + H+ [inside]
